ACSL1
Type: protein
Organism: Homo sapiens
Identifier: P33121
Protein name: Long-chain-fatty-acid--CoA ligase 1

Targets:
ACSL1 up-regulates the quantity of palmitoyl-CoA (small molecule) by chemical modification. PMID 21242590
ACSL1 down-regulates the quantity of hexadecanoic acid (small molecule) by chemical modification. PMID 21242590